Curated chemical-gene interactions, Comparative Toxicogenomics Database
Organism: Rattus norvegicus

Effects on cell and tissue processes:
- the compound affects neutrophil extravasation, in Kidney (PMID 11557319)

Compound: nitroxyl (MeSH C039900)
